MNXR187924: reaction in the MetaNetX namespace

Reaction: all-trans-beta-carotene + 4 H(+) + 4 Reduced-ferredoxins + 2 O2 = all-trans-zeaxanthin + 4 Oxidized-ferredoxins + 2 H2O
Mass and charge balanced.
Compounds:
- all-trans-beta-carotene (MNXM1108250; chebi:17579), C40H56, charge 0, SMILES CC1=C(/C=C/C(C)=C/C=C/C(C)=C/C=C/C=C(C)/C=C/C=C(C)/C=C/C2=C(C)CCCC2(C)C)C(C)(C)CCC1
- H(+) (MNXM1; mnx:PROTON), H, charge 1, SMILES [H+]
- Reduced-ferredoxins (MNXM681091; seedM:cpd28082), Fe2S2*8, charge 5, SMILES [*][*][Fe+2]1([*][*])S[Fe+3]([*][*])([*][*])S1
- O2 (MNXM735438; chebi:15379), O2, charge 0, SMILES O=O
- all-trans-zeaxanthin (MNXM1364630; chebi:27547), C40H56O2, charge 0, SMILES CC1=C(/C=C/C(C)=C/C=C/C(C)=C/C=C/C=C(C)/C=C/C=C(C)/C=C/C2=C(C)C[C@@H](O)CC2(C)C)C(C)(C)C[C@H](O)C1
- Oxidized-ferredoxins (MNXM588581; seedM:cpd27757), Fe2S2*8, charge 6, SMILES [*][*][Fe+3]1([*][*])S[Fe+3]([*][*])([*][*])S1
- H2O (WATER; mnx:WATER), H2O, charge 0, SMILES [H]O[H]

The same reaction in each source database:
- ModelSEED rxn48309: 2 O2 + 4 H+ + beta-Carotene + 4 Reduced-ferredoxins = 2 H2O + Zeaxanthin + 4 Oxidized-ferredoxins
